S-adenosyl-L-methionine:nicotinamide N-methyltransferase
KEGG reaction R01269

## Equation
S-Adenosyl-L-methionine + Nicotinamide + H+ <=> S-Adenosyl-L-homocysteine + 1-Methylnicotinamide

## Compounds
S-Adenosyl-L-methionine (C00019, C15H22N6O5S)
S-Adenosyl-L-homocysteine (C00021, C14H20N6O5S)
H+ (C00080, H)
Nicotinamide (C00153, C6H6N2O)
1-Methylnicotinamide (C02918, C7H9N2O)

## Substrate-product pairs
S-Adenosyl-L-methionine / S-Adenosyl-L-homocysteine (RC00003)
Nicotinamide / 1-Methylnicotinamide (RC00484)

## Pathways
Nicotinate and nicotinamide metabolism (map00760)
Metabolic pathways (map01100)

## Enzymes
nicotinamide N-methyltransferase (EC 2.1.1.1)

## Orthologs
nicotinamide N-methyltransferase (NNMT, K00541): human NNMT

## Cross-references
RHEA: 23887
